EC 3.4.19.6: pyroglutamyl-peptidase II (BRENDA) (part 2 of 2)

Protein in Bos taurus: studied in [Gallagher 1998, Schmitmeier 2002]
Substrates and products in Bos taurus: pyroglutamyl-7-amido-4-methylcoumarin + H2O -> pyroglutamate + 7-amino-4-methylcoumarin [Gallagher 1998]; pyroglutamyl-His-Pro-7-amido-4-methylcoumarin + H2O -> pyroglutamate + His-Pro-7-amido-4-methylcoumarin [Gallagher 1998]; thyroliberin + H2O -> pyroglutamic acid + His-Pro-NH2 [Gallagher 1998]
Metals and ions in Bos taurus: CoSO4 (161% enhancement of activity at 0.1 mM and 559% enhancement at 1 mM. 1 mM, 587% reactivation of the enzyme inactivated by EDTA) [Gallagher 1998]; MnSO4 (0.1 mM, 56% reactivation of the enzyme inactivated by EDTA) [Gallagher 1998]; NiSO4 (1 mM, 185% reactivation of the enzyme inactivated by EDTA) [Gallagher 1998]; ZnSO4 (0.1 mM, 108% reactivation of the enzyme inactivated by EDTA) [Gallagher 1998]
Activators (+) in Bos taurus: DMSO (activity using substrates containing 2% v/v DMSO is 5% higher than that using substrate containing no DSMO) [Gallagher 1998]
Inhibitors (-) in Bos taurus: 1,7-phenanthroline (10 mM, 67% inhibition) [Gallagher 1998]; 4,7-phenanthroline (10 mM, 56% inhibition) [Gallagher 1998]; 4-(2-aminoethyl)-benzenesulfonylfluoride (66% inhibition at 1 mM, 97% inhibition at 10 mM) [Gallagher 1998]; 8-hydroxyquinoline (10 mM, 68% inhibition) [Gallagher 1998]; Cd2+ (50% inhibition at 0.1 mM CsSO4, 98% inhibition at 1 mM) [Gallagher 1998]; CDTA (10 mM, 10% inhibition) [Gallagher 1998]; CuSO4 (0.1 mM) [Gallagher 1998]; EDTA (10 mM, 29% inhibition) [Gallagher 1998]; Hg2+ (1 mM HgSO4, 76% inhibition) [Gallagher 1998]; Luteinizing hormone releasing hormone [Gallagher 1998]; MgSO4 (0.1 mM) [Gallagher 1998]; NEM (10 mM, 22% inhibition) [Gallagher 1998]; puromycin (1 mM, 17% inhibition) [Gallagher 1998]; pyroglutamyl-7-amido-4-methylcoumarin [Gallagher 1998]; pyroglutamyl-His [Gallagher 1998]; Pyroglutamyl-His-Gly [Gallagher 1998]; pyroglutamyl-His-Gly-NH2 [Gallagher 1998]; pyroglutamyl-His-Pro [Gallagher 1998]; pyroglutamyl-His-Pro-7-amido-4-methylcoumarin [Gallagher 1998]; pyroglutamyl-His-Pro-Gly [Gallagher 1998]; pyroglutamyl-His-Pro-Gly-NH2 [Gallagher 1998]; pyroglutamyl-His-Pro-NH2 [Gallagher 1998]; pyroglutamyl-His-Trp-Ser-Tyr-Gly [Gallagher 1998]; pyroglutamyl-His-Trp-Ser-Tyr-Gly-Leu [Gallagher 1998]; pyroglutamyl-His-Trp-Ser-Tyr-Gly-Leu-Arg [Gallagher 1998]; pyroglutamyl-His-Trp-Ser-Tyr-Gly-Leu-Arg-Pro-Gly [Gallagher 1998]; pyroglutamyl-Phe-Pro-NH2 [Gallagher 1998]; ZnSO4 (1 mM ZnSO4, 61% inhibition) [Gallagher 1998]
Ki in Bos taurus: 0.008 mM for Luteinizing hormone releasing hormone [Gallagher 1998]; 0.0081 mM for pyroglutamyl-His-Trp-Ser-Tyr-Gly (37°C) [Gallagher 1998]; 0.0108 mM for pyroglutamyl-His-Trp-Ser-Tyr-Gly-Leu-Arg-Pro-Gly (37°C) [Gallagher 1998]; 0.0194 mM for pyroglutamyl-His-Trp-Ser-Tyr-Gly-Leu (37°C) [Gallagher 1998]; 0.0296 mM for pyroglutamyl-His-Pro-Gly-NH2 (37°C) [Gallagher 1998]; 0.0403 mM for pyroglutamyl-His-Pro-NH2 (37°C) [Gallagher 1998]; 0.0588 mM for pyroglutamyl-His-Pro-Gly (37°C) [Gallagher 1998]; 0.0603 mM for pyroglutamyl-His-Trp-Ser-Tyr-Gly-Leu-Arg (37°C) [Gallagher 1998]; 0.0731 mM for pyroglutamyl-Phe-Pro-NH2 (37°C) [Gallagher 1998]; 0.236 mM for pyroglutamyl-His-Pro (37°C) [Gallagher 1998]; 0.582 mM for pyroglutamyl-His-Gly-NH2 (37°C) [Gallagher 1998]; 1.67 mM for Pyroglutamyl-His-Gly (37°C) [Gallagher 1998]
KM in Bos taurus: 0.00253 mM for pyroglutamyl-His-Pro-7-amido-4-methylcoumarin (37°C) [Gallagher 1998]; 0.419 mM for pyroglutamyl-7-amido-4-methylcoumarin (37°C) [Gallagher 1998]
Specific activity in Bos taurus: 0.0209 µmol/min/mg [Gallagher 1998]
Localisation in Bos taurus: membrane [Gallagher 1998, Schmitmeier 2002]
Source tissue in Bos taurus: brain [Gallagher 1998, Schmitmeier 2002]; liver (low activity) [Schmitmeier 2002]; serum (low activity) [Schmitmeier 2002]
Subunits in Bos taurus: a number of protein bands varying in MW from 55000 to 141000 Da are detected by SDS-PAGE [Gallagher 1998]
Molecular weight in Bos taurus: 214000 Da (gel filtration) [Gallagher 1998]
pH optimum in Bos taurus: 6.8-7.6 [Gallagher 1998]
pH range in Bos taurus: 5.8-8.4 (pH 5.8: about 45% of maximal activity, pH 8.4: about 20% of maximal activity) [Gallagher 1998]
Temperature optimum in Bos taurus: 45 °C [Gallagher 1998]
Temperature range in Bos taurus: 25-56 °C (25°C: 16% of maximal activity, 37°C: 70% of maximal activity, 45°C: maximal activity) [Gallagher 1998]
pH stability in Bos taurus: 4-8 (37°C, 15 min, stable from pH 4.0-8.0) [Gallagher 1998]
Thermal stability in Bos taurus: 4 °C (24 h, purified enzyme, 60% loss of activity) [Gallagher 1998]; 45 °C (1 h, stable) [Gallagher 1998]; 55 °C (2 min, partial inactivation) [Gallagher 1998]; 60 °C (1 min, complete inactivation) [Gallagher 1998]
Stability in Bos taurus: 1% w/v bovine serum albumin greatly improves stability with 88% of the activity remaining after 4 days at 4°C and 93% of the activity remaining after 21 days at -80°C [Gallagher 1998]; addition of 20% v/v glyceriol affords no protection of the enzyme stored at 4°C and only moderate protection at -20°C and -80°C [Gallagher 1998]; trypsin is the most effective protease, above 0.001 mg/ml, the solubilized enzyme st stable for 14 days at 4°C, approximately 80% of the activity remains after 14 days at -20°C [Gallagher 1998]
Storage in Bos taurus: 4°C or -20°C, 24 h, decrease of more than 50% of activity of the enzyme solubilized by sodium deoxycholate or Triton X-100, the CHAPS solubilized enzyme is slightly more stable with approximately 90% and 40% of the activity remaining after 72 h at 4°C and -20°C [Gallagher 1998]

Protein in Mus musculus: studied in [Pascual 2004, Garcia-Lopez 2004]; TRHDE (Q9UKU6) [Ramirez-Exposito 2017]
Natural substrates and products in Mus musculus: thyrotrophin-releasing hormone + H2O -> L-pyroglutamate + ? [Ramirez-Exposito 2017]; TRH-like peptide + H2O -> L-pyroglutamate + ? [Ramirez-Exposito 2017]
Substrates and products in Mus musculus: L-pyroglutamyl-beta-naphthylamide + H2O -> L-pyroglutamate + 2-naphthylamine [Ramirez-Exposito 2017]
Inhibitors (-) in Mus musculus: Hermodice carunculata inhibitor [Pascual 2004]
Function in Mus musculus: metabolism (high cholesterol intake modifies pyroglutamyl aminopeptidase activity in serum and different tissues of male and female mice. High cholesterol alters the regulation of this activity on their specific biologically active peptide substrates, mainly TRH and TRH-like peptides, and modifies their specific functions on target organs. Cholesterol administration in females significantly increases membrane-bound pyroglutamyl aminopeptidase-specific activity in liver by 62.03%, but significantly decreases activity in atrium by 56.56%) [Ramirez-Exposito 2017]
Localisation in Mus musculus: membrane (bound to) [Garcia-Lopez 2004]; membrane (soluble and membrane-bound forms. Membrane-bound activity is highest in kidney, heart (atrium and ventricle) and liver, the lowest activities is observed in testis and lung) [Ramirez-Exposito 2017]
Source tissue in Mus musculus: brain [Pascual 2004]; cerebellum [Pascual 2004]; hypophysis [Pascual 2004]; hypothalamus [Pascual 2004, Garcia-Lopez 2004]; olfactory bulb [Pascual 2004]; pituitary gland [Pascual 2004]; adrenal gland (orchidectomy increases activity of pyrrolidone carboxypeptidase type II, testosterone replacement returns it to control levels) [Garcia-Lopez 2004]; pituitary gland (no change in pyrrolidone carboxypeptidase type II after orchidectomy, activity increases after administration of testosterone) [Garcia-Lopez 2004]; blood serum [Ramirez-Exposito 2017]; breast [Ramirez-Exposito 2017]; heart (atrium and ventricle) [Ramirez-Exposito 2017]; kidney [Ramirez-Exposito 2017]; liver [Ramirez-Exposito 2017]; lung [Ramirez-Exposito 2017]; ovary [Ramirez-Exposito 2017]; testis [Ramirez-Exposito 2017]
Names used in Mus musculus: pyrrolidone carboxypeptidase type II [Garcia-Lopez 2004]; PAP type II [Ramirez-Exposito 2017]

Protein in Cavia porcellus: studied in [O'Connor 1985, Elmore 1990, Greaney 1980]
Natural substrates and products in Cavia porcellus: thyroliberin + H2O -> ? (thyroliberin may act as neurotransmitter) [Greaney 1980]
Substrates and products in Cavia porcellus: acid-thyroliberin + H2O -> ? [O'Connor 1985]; luliberin N-terminal tripeptide + H2O -> ? (pyroglutamyl-His-Trp) [O'Connor 1985]; no hydrolysis of pyroglutamyl peptides containing more than three amino acids [O'Connor 1985]; no hydrolysis of dipeptides containing N-terminal pyroglutamic acid [O'Connor 1985]; pyroglutamyl-His-Gly + H2O -> pyroglutamate + His-Gly (slight) [O'Connor 1985]; thyroliberin + H2O -> pyroglutamic acid + His-Pro-NH2 [O'Connor 1985, Greaney 1980]; overview: substrate specificity [Elmore 1990]; specific for tripeptides, tripeptide-amides, and tetrapeptides possessing the N-terminal sequence pyroglutamyl-His and as such is specific for thyrotropin releasing hormone or only very closely related peptides [Elmore 1990]
Inhibitors (-) in Cavia porcellus: Luliberin (inhibits hydrolysis of thyroliberin competitively) [O'Connor 1985]; Peptides containing N-terminal pyroglutamyl residues [O'Connor 1985]
KM in Cavia porcellus: 0.04 mM for Thyroliberin [O'Connor 1985]
Specific activity in Cavia porcellus: 0.3237 µmol/min/mg [O'Connor 1985]
Localisation in Cavia porcellus: synaptosome [O'Connor 1985, Elmore 1990, Greaney 1980]
Source tissue in Cavia porcellus: brain [O'Connor 1985, Elmore 1990, Greaney 1980]
Stability in Cavia porcellus: inclusion of 50% glycerol prevents most of the harmful effect of freezing in imidazole buffer [O'Connor 1985]
Storage in Cavia porcellus: -20°C, potassium phosphate buffer, pH 7.4, stable for 6 months [O'Connor 1985]; 15°C, 5% loss of activity after 7 days [O'Connor 1985]

Protein in Oryctolagus cuniculus: studied in [Wilk 1989, Emerson 1989]
Natural substrates and products in Oryctolagus cuniculus: thyroliberin + H2O -> ? (may control the biological activity of the neuronally released thyrotropin) [Wilk 1989]
Substrates and products in Oryctolagus cuniculus: no hydrolysis of pyroglutamyl-His decapeptide LHRH [Wilk 1989]; no hydrolysis of pyroglutamyl-His [Wilk 1989]; no hydrolysis of Phe3-thyrotropin [Wilk 1989]; no hydrolysis of ring opened Glu1-thyrotropin [Wilk 1989]; no hydrolysis of pyroglutamyl-His-Pro-Ala naphthylamide [Wilk 1989]; no hydrolysis of pyroglutamyl-His bond of the dipeptide pyroglutamyl-His naphthylamide [Wilk 1989]; pyroglutamyl-His-tripeptidyl naphthylamides + H2O -> pyroglutamate + His-tripeptidyl naphthylamides [Wilk 1989]
Activators (+) in Oryctolagus cuniculus: no requirement for sulfhydryl-reducing agents [Emerson 1989]
Inhibitors (-) in Oryctolagus cuniculus: metal chelators [Wilk 1989]; no inhibition by aspartyl protease inhibitors; no inhibition by cysteine protease inhibitors; no inhibition by serine protease inhibitors [Wilk 1989]; EDTA [Emerson 1989]; no inhibition by bacitracin; no inhibition by puromycin [Emerson 1989]
Specific activity in Oryctolagus cuniculus: assay methods [Emerson 1989]
Localisation in Oryctolagus cuniculus: membrane [Wilk 1989]
Source tissue in Oryctolagus cuniculus: brain [Wilk 1989]
Molecular weight in Oryctolagus cuniculus: 230000 Da (gel filtration) [Wilk 1989, Emerson 1989]
pH optimum in Oryctolagus cuniculus: broad pH-optimum in the neutral range [Wilk 1989]

Protein in Mammalia: studied in [Matziari 2008]
Substrates and products in Mammalia: thyrotropin releasing hormone + H2O -> ? [Matziari 2008]
Metals and ions in Mammalia: Zn2+ [Matziari 2008]
Inhibitors (-) in Mammalia: Glp-PSI[P(O)(OH)CH2]-His-Pro-NH2 (phosphinic analogue of thyrotropin releasing hormone, ED50 170 nM) [Matziari 2008]
Application in Mammalia: medicine (pyroglutamyl peptidase II inhibitors may be used to enhance the therapeutic actions of thyrotropin releasing hormone) [Matziari 2008]
Names used in Mammalia: PPII [Matziari 2008]; pyroglutamyl peptidase II [Matziari 2008]

References:
[O'Connor 1985] O'Connor, B.; O'Cuinn, G. Purification of and kinetic studies on a narrow specificity synaptosomal membrane pyroglutamate aminopeptidase from guinea-pig brain (1985), Eur. J. Biochem., 150, 47-52.
[Gallagher 1998] Gallagher, S.P.; O'Connor, B. A study of a highly specific pyroglutamyl aminopeptidase type-II from the membrane fraction of bovine brain (1998), Int. J. Biochem. Cell Biol., 30, 115-133.
[Elmore 1990] Elmore, M.A.; Griffiths, E.C.; O'Connor, B.; O'Cuinn, G. Further characterization of the substrate specificity of a TRH hydrolyzing pyroglutamate aminopeptidase from guinea pig brain (1990), Neuropeptides, 15, 31-36.
[Wilk 1989] Wilk, S.; Wilk, E.K. Pyroglutamyl peptidase II, a thyrotropin releasing hormone degrading enzyme: purification and specificity studies of the rabbit brain enzyme (1989), Neurochem. Int., 15, 81-89.
[Emerson 1989] Emerson, C.H. Primary thyrotropin-releasing hormone-degrading enzymes (1989), Methods Enzymol., 168, 365-371.
[Greaney 1980] Greaney, A.; Phelan, J.; O'Cuinn, G. Localization of thyroliberin pyroglutamyl peptidase on synaptosomal-membrane preparations of guinea-pig brain tissue (1980), Biochem. Soc. Trans., 8, 423.
[Schmitmeier 2002] Schmitmeier, S.; Thole, H.; Bader, A.; Bauer, K. Purification and characterization of the thyrotropin-releasing hormone (TRH)-degrading serum enzyme and its identification as a product of liver origin (2002), Eur. J. Biochem., 269, 1278-1286.
[Pascual 2004] Pascual, I.; Gil-Parrado, S.; Cisneros, M.; Joseph-Bravo, P.; Diaz, J.; Possani, L.D.; Charli, J.L.; Chavez, M. Purification of a specific inhibitor of pyroglutamyl aminopeptidase II from the marine annelide Hermodice carunculata. in vivo effects in rodent brain (2004), Int. J. Biochem. Cell Biol., 36, 138-152.
[Garcia-Lopez 2004] Garcia-Lopez, M.J.; Martinez-Martos, J.M.; Mayas, M.D.; Carrera, M.P.; Ramirez-Exposito, M.J. Effects of orchidectomy and testosterone replacement on mouse pyrrolidone carboxypeptidase activity in the HPA axis (2004), Horm. Metab. Res., 36, 131-135.
[Matziari 2008] Matziari, M.; Bauer, K.; Dive, V.; Yiotakis, A. Synthesis of the phosphinic analogue of thyrotropin releasing hormone (2008), J. Org. Chem., 73, 8591-8593.
[Ramirez-Exposito 2017] Ramirez-Exposito, M.; Martinez-Martos, J. High cholesterol intake modifies pyroglutamyl aminopeptidase activity in serum and different tissues of male and female mice (2017), Curr. Top. Pept. Protein Res., 18, 103-108 .